Regulator: USP6 (ubiquitin specific peptidase 6)
Species: Homo sapiens
Database: CollecTRI2
Regulator class: other regulator or complex
Content: signed links from curated resources and from text mining of abstracts (ExTRI2); counts in brackets are statements of an increase or a decrease

Activated targets (2):
- MMP9 (matrix metallopeptidase 9): SIGNOR (2 up, 0 down); PMID 20418905
- MMP10 (matrix metallopeptidase 10): SIGNOR (2 up, 0 down); PMID 20418905
